Curated chemical-gene interactions, Comparative Toxicogenomics Database
Organism: Homo sapiens

The compound results in increased expression of protein:
- APAF1, ATG10, ATG12, ATG3, ATG5, ATG7, BAX, BECN1, PARP1 (PMID 26174122)

The compound results in increased cleavage of protein:
- CASP3, CASP6, CASP7, CASP9 (PMID 26174122)

Interactions in context:
- the compound results in increased lipidation of and results in increased localization of MAP1LC3B protein (PMID 26174122)

Effects on cell and tissue processes:
- the compound results in decreased cellular metabolic process, in Prostate, Cell Line, Tumor (PMID 25372397)
- the compound results in decreased cellular metabolic process, in Stomach, Cell Line, Tumor (PMID 25372397)
- the compound results in increased negative regulation of cell cycle phase transition, in Skin, Cell Line, Tumor (PMID 26174122)
- the compound results in increased negative regulation of cell migration, in Skin, Cell Line, Tumor (PMID 26174122)
- the compound results in increased negative regulation of cell population proliferation, in Skin, Cell Line, Tumor (PMID 26174122)
- the compound results in increased negative regulation of G2/M transition of mitotic cell cycle, in Skin, Cell Line, Tumor (PMID 26174122)
- the compound results in increased positive regulation of apoptotic process, in Skin, Cell Line, Tumor (PMID 26174122)
- the compound results in increased positive regulation of autophagy, in Skin, Cell Line, Tumor (PMID 26174122)

Compound: 7-hydroxydehydronuciferine (MeSH C000611464)
